L-seryl-[protein] + octanoyl-CoA = O-octanoyl-L-seryl-[protein] + CoA
Rhea reaction RHEA:59964

Left side:
- L-seryl-[protein]: GENERIC:9863; reactive part L-serine residue (CHEBI:29999)
- octanoyl-CoA [octanoyl-CoA(4−)]: CHEBI:57386; formula C29H46N7O17P3S, charge -4; SMILES CCCCCCCC(=O)SCCNC(=O)CCNC(=O)[C@H](O)C(C)(C)COP(=O)([O-])OP(=O)([O-])OC[C@H]1O[C@@H](n2cnc3c(N)ncnc32)[C@H](O)[C@@H]1OP(=O)([O-])[O-]
Right side:
- O-octanoyl-L-seryl-[protein]: GENERIC:15484; reactive part O-octanoyl-L-serine residue (CHEBI:143548)
- CoA [coenzyme A(4−)]: CHEBI:57287; formula C21H32N7O16P3S, charge -4; SMILES CC(C)(COP(=O)([O-])OP(=O)([O-])OC[C@H]1O[C@@H](n2cnc3c(N)ncnc32)[C@H](O)[C@@H]1OP(=O)([O-])[O-])[C@@H](O)C(=O)NCCC(=O)NCCS
Reaction SMILES (left to right): CCCCCCCC(=O)SCCNC(=O)CCNC(=O)[C@H](O)C(C)(C)COP(=O)([O-])OP(=O)([O-])OC[C@H]1O[C@@H](N2C=NC3=C2N=CN=C3N)[C@H](O)[C@@H]1OP(=O)([O-])[O-].*N[C@@H](CO)C(*)=O>>*N[C@@H](COC(=O)CCCCCCC)C(*)=O.CC(C)(COP(=O)([O-])OP(=O)([O-])OC[C@H]1O[C@@H](N2C=NC3=C2N=CN=C3N)[C@H](O)[C@@H]1OP(=O)([O-])[O-])[C@@H](O)C(=O)NCCC(=O)NCCS
Status: approved, chemically balanced.
Gene Ontology function: GO:0016412 serine O-acyltransferase activity
Specific form of: L-seryl-[protein] + a fatty acyl-CoA = O-fatty acyl-L-seryl-[protein] + CoA (RHEA:68272)

Enzymes curated in Swiss-Prot (4 proteins, 4 organisms):
- Danio rerio (Zebrafish) (Brachydanio rerio): mboat4, Membrane-bound ghrelin O-acyltransferase mboat4 (B1Q006; physiological direction left-to-right; experimental; PMID:18443287)
- Homo sapiens (Human): MBOAT4, Membrane-bound ghrelin O-acyltransferase MBOAT4 (Q96T53; physiological direction left-to-right; experimental; PMID:18443287, PMID:24045953, PMID:25562443, PMID:28134508)
- Mus musculus (Mouse): Mboat4, Membrane-bound ghrelin O-acyltransferase MBOAT4 (P0C7A3; physiological direction left-to-right; experimental; PMID:18443287, PMID:18669668, PMID:19501572, PMID:24045953, PMID:28134508, PMID:18267071)
- Rattus norvegicus (Rat): Mboat4, Membrane-bound ghrelin O-acyltransferase MBOAT4 (B1Q005; physiological direction left-to-right; experimental; PMID:18443287)

Literature: PMID:18443287, PMID:25562443
